Flow diagram
Entropy-based divergent and convergent modular pattern reveals additive and synergistic anticerebral ischemia mechanisms. Yanan Yu, et al. Exp Biol Med (Maywood). 2016 Dec;241(18):2063-2074. PMC5102139, F1

Flow diagram. Drug-target networks were constructed by integrating gene expression and protein interaction data, and the modules were identified using entropy-based clustering algorithm (ECA). The comparison of topological similarity and GO functional enrichment analysis was used to define the drug responsive modules (RMs). The KEGG pathway in RMs was enriched using DAVID 6.7 software. (A color version of this figure is available in the online journal.)
